MNXR203160: reaction in the MetaNetX namespace

Reaction: AH2 + (21S)-21-acetoxyl-apo-melianone = 21-O-acetyl-isomeliandiol + A
Not balanced or not checked.
Compounds:
- AH2 (MNXM1105763; chebi:17499), H4*, charge 0, SMILES [H][*]([H])([H])[H]
- (21S)-21-acetoxyl-apo-melianone (MNXM1411688; chebi:231456), C32H48O6, charge 0, SMILES CC(=O)O[C@@H]1O[C@@H]([C@@H]2OC2(C)C)C[C@H]1[C@@H]1CC=C2[C@]3(C)[C@H](O)C[C@H]4C(C)(C)C(=O)CC[C@]4(C)[C@H]3CC[C@]21C
- 21-O-acetyl-isomeliandiol (MNXM1411687; chebi:231455), C32H50O6, charge 0, SMILES CC(=O)O[C@@H]1O[C@@H]([C@@H]2OC2(C)C)C[C@H]1[C@@H]1CC=C2[C@]3(C)[C@H](O)C[C@H]4C(C)(C)[C@@H](O)CC[C@]4(C)[C@H]3CC[C@]21C
- A (MNXM35; chebi:13193), H4*, charge 0, SMILES [H][*]([H])([H])[H]

The same reaction in each source database:
- Rhea 80307: 21-O-acetyl-isomeliandiol + A = (21S)-21-acetoxyl-apo-melianone + AH2
